eudesmol biosynthesis

Organisms with evidence: Magnolia obovata, Guatteria hispida, Guatteria blepharophylla, Guatteria friesiana, Hedychium, Atractylodes lancea, Eucalyptus piperita, Zingiber zerumbet
Source: PlantCyc 17.0

Identifier: PWY-6271
Pathway class: Sesquiterpenoid Biosynthesis
Linked pathways: (2E,6E)-farnesyl pyrophosphate -> trans, trans-farnesyl pyrophosphate biosynthesis
Expected taxonomic range: Viridiplantae
References: PMID 18242187, 10915814, 19385181, 18787781, 18495186, 11411523

Summary:
Eudesmol was first identified in Eucalyptus piperita in 1920's, it occurs in the eucalyptus oil in both the liquid and crystal forms. It is also found in a many other plants. Eudesmol is a bicyclic sesquiterpenoid. It has several interesting biological properties and is being investigated as an bioctive agent. It is an effective insect repellent, plant species emit 2-(Decahydro-4a-methyl-1-methylenenaphthalen-7-yl)-propan-2-ol which deter pests. α-eudesmol is a potent inhibitor of presynaptic omega-agatoxin IVA-sensitive (P/Q-type) Ca(2+) channel. It acts as a channel blocker and is being studied as a useful drug for the treatment of neurogenic inflammation in the trigemino-vascular system, particularly migraine [PMID 10915814]. β-eudesmol has been isolated from rhizomes of Hedychium spp [PMID 19385181] and Atractylodes lancea [PMID 18787781]. α-humulene, α-humulene and 10-epi-γ-eudesmol are present in significant quantities in the esstential oils of Guatteriopsis blepharophylla and related species and they are considered to contribute to the antimicrobial properties of this oil [PMID 18495186]. The eudesmols in the Japanese herbal extract from barks of Magnolia obovata, along with other consituents are shown to be involved in the inhibition of nitric oxide production in lipopolysaccharide-activated macrophages [PMID 11411523]. Very little is known about the biosynthetic route of these sesquiterpenoids and in this pathway the depiction of the reactions catalyzed by zerumbone biosynthesis beta eudesmol synthase in Zingiber zerumbet rhizome bracts indicate that it may be a multifunctional synthase [PMID 18242187].

Reactions in order:
1. (2E,6E)-farnesyl pyrophosphate + H2O => pyrophosphate + 10-epi-γ-eudesmol (EC 4.2.3.84; RXN-10637)
   no enzyme is linked to this step in the database
2. (2E,6E)-farnesyl pyrophosphate + H2O => pyrophosphate + β-eudesmol (EC 4.2.3.68; RXN-10636)
   enzyme: β-eudesmol synthase [Zingiber zerumbet], encoded by zss2; evidence: PMID 18242187. Note: A cDNA clone was isolated from ginger Zingiber zerumbet rhizome bracts. The cDNA was recombinantly expressed in E.coli and shown to express a terpene synthase. Six enzymes of melavonate pathway were engineered in E.coli and the bacteria produced the sesquiterpenoid product β-eudesmol. The enzyme catalyzing the formation of β-eudesmol from (2E,6E)-farnesyl pyrophosphate is a mulitifunctional enzyme and catalyzes 5 additional products namely 10-epic- eudesmol (16.8%), a-eudesmol (10%), aristolene (5.6%) and two unknown products.
3. (2E,6E)-farnesyl pyrophosphate + H2O => α-eudesmol + pyrophosphate (EC 4.2.3.85; RXN-10635)
   enzyme: β-eudesmol synthase [Zingiber zerumbet], encoded by zss2; evidence: PMID 18242187. Note: A cDNA clone was isolated from ginger Zingiber zerumbet rhizome bracts. The cDNA was recombinantly expressed in E.coli and shown to express a terpene synthase. Six enzymes of melavonate pathway were engineered in E.coli and the bacteria produced the sesquiterpenoid product β-eudesmol. The enzyme catalyzing the formation of β-eudesmol from (2E,6E)-farnesyl pyrophosphate is a mulitifunctional enzyme and catalyzes 5 additional products namely 10-epic- eudesmol (16.8%), a-eudesmol (10%), aristolene (5.6%) and two unknown products.

Genes (1): zss2
